Glycan: (Gal)1 (GalNAc)1 (Neu5Ac)1 (Neu5Gc)1
KEGG glycan G06294

## Properties
* Mass: 981.9
* Composition: (Gal)1 (GalNAc)1 (Neu5Ac)1 (Neu5Gc)1

## Cross-references
* CCSD
* GlyTouCan: G26651YZ
* JCGGDB: JCGG-STR012345
